SMAD6-SMURF1-mediated degradation of TBX6 (Human)
GO-CAM causal activity model. Organism: Homo sapiens.
Gene products: MYF5, SMAD6, SMURF1, TBX6

Steps, upstream to downstream:
1. ubiquitin-like ligase-substrate adaptor activity, enabled by SMAD6 [direct assay: PMID 19561075]
   input: SMURF1 [PMID 19561075]; TBX6 [PMID 19561075]
   occurs in: nucleus [PMID 19561075]
   part of: proteasome-mediated ubiquitin-dependent protein catabolic process [PMID 19561075]
   directly positively regulates (+) step 2 (SMURF1 ubiquitin protein ligase activity) [direct assay: PMID 19561075]
2. ubiquitin protein ligase activity, enabled by SMURF1 [deletion mutation phenotypic: PMID 19561075]
   input: TBX6 [PMID 19561075]
   occurs in: nucleus [PMID 12519765]
   part of: proteasome-mediated ubiquitin-dependent protein catabolic process [PMID 11278251]
   directly negatively regulates (-) step 3 (TBX6 DNA-binding transcription activator activity) [deletion mutation phenotypic: PMID 19561075]
3. DNA-binding transcription activator activity, enabled by TBX6 [direct assay: PMID 39466177]
   occurs in: nucleus [GO_REF:0000033]
   part of: cell fate specification [GO_REF:0000033]
   indirectly positively regulates (+) step 4 (MYF5 DNA-binding transcription factor activity, RNA polymerase II-specific) [curator inference: PMID 9933572]
4. DNA-binding transcription factor activity, RNA polymerase II-specific, enabled by MYF5 [biological aspect of ancestor: GO_REF:0000033]
   occurs in: nucleus [PMID 29887215]
   part of: skeletal muscle cell differentiation [GO_REF:0000033]